Lipoteichoic acid biosynthesis in Streptococcus thermophilus (strain CNRZ 1066)

Class: Cell wall biogenesis

Member: D-alanyl carrier protein, gene dltC (str0763), UniProt Q5M0A6
  Location: Cytoplasm
  Function: Carrier protein involved in the D-alanylation of lipoteichoic acid (LTA). The loading of thioester-linked D-alanine onto DltC is catalyzed by D-alanine--D-alanyl carrier protein ligase DltA. The DltC-carried D-alanyl group is further transferred to cell membrane phosphatidylglycerol (PG) by forming an ester bond, probably catalyzed by DltD. D-alanylation of LTA plays an important role in modulating the properties of the cell wall in Gram-positive bacteria, influencing the net charge of the cell wall.
  Evidence for the pathway: by sequence model
